MNXR169351: reaction in the MetaNetX namespace

Reaction: reduced [NADPH--hemoprotein reductase] (MNXM1090405) + alfacalcidol (MNXM734495) + O2 (MNXM735438) = oxidized [NADPH--hemoprotein reductase] (MNXM1090406) + calcitriol (MNXM1370932) + H2O (WATER)
Not balanced or not checked.
Compounds:
- reduced [NADPH--hemoprotein reductase] (MNXM1090405; rheaG:11964)
- alfacalcidol (MNXM734495; chebi:31186), C27H44O2, charge 0, SMILES C=C1/C(=C\C=C2/CCC[C@]3(C)[C@@H]([C@H](C)CCCC(C)C)CC[C@@H]23)C[C@@H](O)C[C@@H]1O
- O2 (MNXM735438; chebi:15379), O2, charge 0, SMILES O=O
- oxidized [NADPH--hemoprotein reductase] (MNXM1090406; rheaG:11965)
- calcitriol (MNXM1370932; chebi:17823), C27H44O3, charge 0, SMILES C=C1/C(=C\C=C2/CCC[C@]3(C)[C@@H]([C@H](C)CCCC(C)(C)O)CC[C@@H]23)C[C@@H](O)C[C@@H]1O
- H2O (WATER; mnx:WATER), H2O, charge 0, SMILES [H]O[H]

The same reaction in each source database:
- Rhea 49272: alfacalcidol + reduced [NADPH--hemoprotein reductase] + O2 = calcitriol + oxidized [NADPH--hemoprotein reductase] + H2O + H(+)
